3,4-dihydroxy-L-phenylalanine:oxygen 4,5-oxidoreductase (decyclizing)
KEGG reaction R08836

## Equation
3,4-Dihydroxy-L-phenylalanine + Oxygen <=> 4,5-seco-Dopa

## Compounds
  Oxygen (C00007, O2)
  3,4-Dihydroxy-L-phenylalanine (C00355, C9H11NO4)
  4,5-seco-Dopa (C17758, C9H11NO6)

## Substrate-product pairs
  3,4-Dihydroxy-L-phenylalanine / 4,5-seco-Dopa (RC00387)

## Pathways
  Betalain biosynthesis (map00965)
  Metabolic pathways (map01100)
  Biosynthesis of secondary metabolites (map01110)

## Modules
  Betacyanin biosynthesis, L-tyrosine => amaranthin (M00961)

## Enzymes
  (EC 1.13.11.-)

## Orthologs
  4,5-DOPA dioxygenase extradiol (DODA, K15777): Arabidopsis LigB; E. coli ygiD

## References
  Christinet L et al. Characterization and functional identification of a novel plant 4,5-extradiol dioxygenase involved in betalain pigment biosynthesis in Portulaca grandiflora. Plant Physiol 134:265-74 (2004) PMID:14730069
